# Putative general secretion pathway protein B (gspB, b3322, UniProt P03825)

Organism: Escherichia coli K-12 MG1655
General function: DNA replication
Specific function: Calcium-binding protein that may be required for the initiation of chromosome replication. May play a regulatory role under conditions of derepressed gsp gene expression.

## Gene Ontology
Function: DNA replication; integral component of membrane; plasma membrane